SCF(TIR1) ubiquitin ligase complex, variant CUL1-RBX1B-SKP1A
Organism: Arabidopsis thaliana
Complex Portal accession: CPX-1535
Also called: CRL1 complex; Cullin-RING Ligase 1 complex; Cullin-RING ubiquitin Ligase 1 complex; Cullin-Really Interesting New Gene E3 Ligase 1; Cullin-RING E3 ubiquitin ligase 1; SCF-TIR1 ubiquitin-ligase complex
Assembly: Heterotetramer

SCF-TIR1 is a member of the SCF (Skp1-Cullin-F-box) E3 ubiquitin ligase family, which catalyse the last step of ubiquitination cascade, promoting transfer of ubiquitin from an E2 enzyme to form a covalent bond with a substrate lysine. It perceives auxin signal and degrades Aux/IAA transcription repressors.

Properties: CUL1 is elongated and functions as a scaffold in the complex. SKP1A binds to the N-terminal region of CUL1 and acts as an adapter recruiting the F-box protein TIR1 which binds to indole-3-acetic acid (IAA) and the substrate, Aux/IAA transcription repressors. RBX1B binds to the C-terminal cullin-homology domain of CUL1 and recruits E2 enzyme. The leucine-rich repeat domain of TIR1 contains an inositol hexakisphosphate co-factor and recognizes auxin and the Aux/IAA polypeptide substrate through a single surface pocket. Anchored to the base of the TIR1 pocket, auxin binds to a partially promiscuous site. Docked on top of auxin, the Aux/IAA substrate peptide occupies the rest of the TIR1 pocket and completely encloses the hormone-binding site. By filling in a hydrophobic cavity at the protein interface, auxin enhances the TIR1-substrate interactions by acting as a molecular glue.

Gene Ontology: response to auxin (GO:0009733); SCF ubiquitin ligase complex (GO:0019005); auxin-activated signaling pathway (GO:0009734)

Components:
1. myo-inositol hexakisphosphate (CHEBI:17401), 1 copy
2. zinc(2+) (CHEBI:29105), 3 copies
3. SKP1A (SKP1-like protein 1A, UniProt Q39255), 1 copy
4. TIR1 (Protein TRANSPORT INHIBITOR RESPONSE 1, UniProt Q570C0), 1 copy
5. CUL1 (Cullin-1, UniProt Q94AH6), 1 copy
6. RBX1B (RING-box protein 1b, UniProt Q9M2B0), 1 copy

Ligands: indole-3-acetic acid (IAA) (CHEBI:16411)
EC: 2.3.2.27
PDB structures: 3c6n, 3c6o, 3c6p, 2p1m, 2p1p
Evidence: biological system reconstruction evidence based on inference from background scientific knowledge used in manual assertion (ECO:0005547)
References: PMID 17410169, PMID 21554755